ednrba (ZFIN:ZDB-GENE-980526-16)
Organism: Danio rerio
Type: Gene Ontology causal activity model

Annotated activities:
- ednrba acts causally upstream of or within developmental pigmentation [mutant phenotype: PMID 23737760]
- ednrba acts causally upstream of or within iridophore differentiation [mutant phenotype: PMID 23821036]
- ednrba acts causally upstream of or within regulation of developmental pigmentation [mutant phenotype: PMID 23821036]